Reaction: N1,N5,N10-Tricoumaroyl spermidine <=> N1,N5,N10-Tricaffeoyl spermidine
KEGG reaction R08984

Equation
N1,N5,N10-Tricoumaroyl spermidine <=> N1,N5,N10-Tricaffeoyl spermidine

Compounds
* N1,N5,N10-Tricoumaroyl spermidine (C18069, C34H37N3O6)
* N1,N5,N10-Tricaffeoyl spermidine (C18070, C34H37N3O9)

Substrate-product pairs
* N1,N5,N10-Tricoumaroyl spermidine / N1,N5,N10-Tricaffeoyl spermidine (RC02393)

Pathways
* Phenylpropanoid biosynthesis (map00940)
* Biosynthesis of secondary metabolites (map01110)

Enzymes
* (EC 1.14.13.-)

Orthologs
* cytochrome P450 family 98 subfamily A8 (CYP98A8, K15506): Arabidopsis CYP98A8
* cytochrome P450 family 98 subfamily A9 (CYP98A9, K23662): Arabidopsis CYP98A9

Comment
* incomplete reaction
